Polypeptide chain elongation in Leptospira interrogans serogroup Icterohaemorrhagiae serovar Lai (strain 56601)

Class: Protein biosynthesis

Member: Elongation factor P, gene efp (LB_294), UniProt Q8EXB9
  Location: Cytoplasm
  Function: Involved in peptide bond synthesis. Stimulates efficient translation and peptide-bond synthesis on native or reconstituted 70S ribosomes in vitro. Probably functions indirectly by altering the affinity of the ribosome for aminoacyl-tRNA, thus increasing their reactivity as acceptors for peptidyl transferase.
  Evidence for the pathway: by sequence model
